A biochemical reaction

Equation
Geranylgeranyl diphosphate <=> (13E)-Labda-7,13-dien-15-yl diphosphate

Compounds
  Geranylgeranyl diphosphate (C00353, C20H36O7P2)
  (13E)-Labda-7,13-dien-15-yl diphosphate (C21727, C20H36O7P2)

This reaction is (13E)-labda-7,13-dien-15-yl-diphosphate lyase (ring-opening).
KEGG reaction R11871

Enzymes
  labda-7,13-dienyl diphosphate synthase (EC 5.5.1.30)

Cross-references
  RHEA: 54695
